One subsystem of Published model iMA945, a genome-scale metabolic model of an organism that the file does not name: 1 reaction.
The model file names no subsystems; reactions are grouped by the subsystem or pathway that their identifiers have in BiGG, VMH, KEGG or MetaCyc, so a group may be only a fragment of its pathway.

1. uricase, EC 1.7.3.3
   2 h2o + o2 + urate -> alltn + co2 + h2o2  (cytoplasm)

Subsystem: Nucleotides and nucleic acids